L-isoleucine biosynthesis in Campylobacter hominis (strain ATCC BAA-381 / DSM 21671 / CCUG 45161 / LMG 19568 / NCTC 13146 / CH001A)

Class: Amino-acid biosynthesis

Sub-pathway: L-isoleucine from 2-oxobutanoate
Step 2 of 4: Ketol-acid reductoisomerase (NADP(+)), gene ilvC (CHAB381_0374), UniProt A7I0D4, EC 1.1.1.86
  (2R)-2,3-dihydroxy-3-methylbutanoate + NADP(+) = (2S)-2-acetolactate + NADPH + H(+) [RHEA:22068]
  (2R,3R)-2,3-dihydroxy-3-methylpentanoate + NADP(+) = (S)-2-ethyl-2-hydroxy-3-oxobutanoate + NADPH + H(+) [RHEA:13493]
  Cofactors: Mg(2+)
  Function: Involved in the biosynthesis of branched-chain amino acids (BCAA). Catalyzes an alkyl-migration followed by a ketol-acid reduction of (S)-2-acetolactate (S2AL) to yield (R)-2,3-dihydroxy-isovalerate. In the isomerase reaction, S2AL is rearranged via a Mg-dependent methyl migration to produce 3-hydroxy-3-methyl-2-ketobutyrate (HMKB). In the reductase reaction, this 2-ketoacid undergoes a metal-dependent reduction by NADPH to yield (R)-2,3-dihydroxy-isovalerate.
  Evidence for the pathway: by sequence model
Step 3 of 4: Dihydroxy-acid dehydratase, gene ilvD (CHAB381_1769), UniProt A7I439, EC 4.2.1.9
  (2R)-2,3-dihydroxy-3-methylbutanoate => 3-methyl-2-oxobutanoate + H2O [RHEA:24809]
  (2R,3R)-2,3-dihydroxy-3-methylpentanoate => (S)-3-methyl-2-oxopentanoate + H2O [RHEA:27694]
  Cofactors: [2Fe-2S] cluster, Mg(2+)
  Function: Functions in the biosynthesis of branched-chain amino acids. Catalyzes the dehydration of (2R,3R)-2,3-dihydroxy-3-methylpentanoate (2,3-dihydroxy-3-methylvalerate) into 2-oxo-3-methylpentanoate (2-oxo-3-methylvalerate) and of (2R)-2,3-dihydroxy-3-methylbutanoate (2,3-dihydroxyisovalerate) into 2-oxo-3-methylbutanoate (2-oxoisovalerate), the penultimate precursor to L-isoleucine and L-valine, respectively.
  Evidence for the pathway: by sequence model
